Organism: Homo sapiens
Source: OmniPath curated transcription factor targets

Targets, with the resources that list them (5):
- IL17A (interleukin 17A): KEGG
- TIFA (TRAF interacting protein with forkhead associated domain): KEGG
- SMAD2 (SMAD family member 2): KEGG
- IL17F (interleukin 17F): KEGG
- IL22 (interleukin 22): KEGG

Transcription factor: ROR2 (ROR family WNT receptor 2)
